L-proline biosynthesis in Thioalkalivibrio sulfidiphilus (strain HL-EbGR7)

Class: Amino-acid biosynthesis

Sub-pathway: L-glutamate 5-semialdehyde from L-glutamate
Step 1 of 2: Glutamate 5-kinase, gene proB (Tgr7_3209), UniProt B8GQQ4, EC 2.7.2.11
  L-glutamate + ATP = L-glutamyl 5-phosphate + ADP [RHEA:14877]
  Location: Cytoplasm
  Function: Catalyzes the transfer of a phosphate group to glutamate to form L-glutamate 5-phosphate.
  Evidence for the pathway: by sequence model
